Paniculatin
KEGG compound C10513

## Properties
* Formula: C27H30O15
* Exact mass: 594.1585
* Mol weight: 594.52

## Classification
* Lipids > PK  Polyketides > PK12 Flavonoids > PK1205 Isoflavonoids
* Phytochemical compounds > Flavonoids > Isoflavonoids > Isoflavones
* Glycosides > C-glycosides

## Cross-references
* CAS: 32361-88-9
* PubChem: 12696
* LIPIDMAPS: LMPK12050162
* KNApSAcK: C00002557
* NIKKAJI: J17.747D
